Relations of Homo sapiens NASP in PhosphoSitePlus, through Pathway Commons

NASP has its phosphorylation controlled by CSNK2A1 [PMID 29733298].